Lipoprotein biosynthesis (diacylglyceryl transfer) in Francisella tularensis subsp. tularensis (strain FSC 198)

Class: Protein modification

Member: Phosphatidylglycerol--prolipoprotein diacylglyceryl transferase, gene lgt (FTF1228), UniProt Q14H08, EC 2.5.1.145
  L-cysteinyl-[prolipoprotein] + a 1,2-diacyl-sn-glycero-3-phospho-(1'-sn-glycerol) = an S-1,2-diacyl-sn-glyceryl-L-cysteinyl-[prolipoprotein] + sn-glycerol 1-phosphate + H(+) [RHEA:56712]
  Location: Cell inner membrane; Multi-pass membrane protein
  Evidence for the pathway: by sequence model
